A lipid-related gene of Mus musculus (LIPID MAPS Proteome Database).

EC Number: 2.7.1.154
Catalytic Activity: ATP + 1-phosphatidyl-1D-myo-inositol 4- phosphate = ADP + 1-phosphatidyl-1D-myo-inositol 3,4-bisphosphate.
Function: Generates phosphatidylinositol 3-phosphate (PtdIns3P) and phosphatidylinositol 3,4-bisphosphate (PtdIns(3,4)P2) that act as second messengers. May play a role in SDF1A-stimulated chemotaxis. {ECO:0000269 PubMed:20536348, ECO:0000269 PubMed:9514948}.
Similarity: Belongs to the PI3/PI4-kinase family. {ECO:0000255 PROSITE-ProRule:PRU00879, ECO:0000255 PROSITE- ProRule:PRU00880}.
Similarity: Contains 1 C2 domain. {ECO:0000305}.
Similarity: Contains 1 C2 PI3K-type domain. {ECO:0000255 PROSITE- ProRule:PRU00880}.
Similarity: Contains 1 PI3K/PI4K domain. {ECO:0000255 PROSITE- ProRule:PRU00269}.
Similarity: Contains 1 PI3K-RBD domain. {ECO:0000255 PROSITE- ProRule:PRU00879}.
Similarity: Contains 1 PIK helical domain. {ECO:0000255 PROSITE- ProRule:PRU00878}.
Similarity: Contains 1 PX (phox homology) domain. {ECO:0000255 PROSITE-ProRule:PRU00147}.
Subcellular Location: Membrane {ECO:0000269 PubMed:9514948}; Peripheral membrane protein {ECO:0000269 PubMed:9514948}.
Tissue Specificity: Expressed predominantly in liver. Also found in kidney, lung and lymphoid tissue. Down-regulated in BeF3 cells expressing the BCR-ABL oncogene p185. {ECO:0000269 PubMed:20536348, ECO:0000269 PubMed:9514948}.
KEGG pathways: Inositol phosphate metabolism
GO function: 1-phosphatidylinositol-3-kinase activity (IBA); 1-phosphatidylinositol-4-phosphate 3-kinase activity (IBA); ATP binding (IEA); phosphatidylinositol binding (IEA)
GO process: chemotaxis (IMP); phosphatidylinositol-3-phosphate biosynthetic process (IBA); phosphatidylinositol-mediated signaling (IEA)
GO component: phosphatidylinositol 3-kinase complex (IBA); plasma membrane (IBA)
Domains: Armadillo-type fold; C2 domain; Phosphatidylinositol 3-/4-kinase, catalytic domain; Phosphatidylinositol 3-kinase Ras-binding (PI3K RBD) domain; Phosphatidylinositol 3-kinase, C2 domain; Phosphatidylinositol 3/4-kinase, conserved site; Phosphatidylinositol Kinase; Phosphoinositide 3-kinase, accessory (PIK) domain; Phox homologous domain; Protein kinase-like domain; Ubiquitin-related domain

Name of this entry: Pik3c2g, phosphatidylinositol 3-kinase, C2 domain containing, gamma polypeptide (Mus musculus).